Maged1: innate immunity interactions
Curated in InnateDB. Organism: Mus musculus.

XIAP physically interacts with Maged1 (physical interaction). anti tag coimmunoprecipitation, lymphocyte, bone marrow cell line, PMID 11546791